SynGO synapse annotation of Agrn
GO-CAM causal activity model. Organism: Rattus norvegicus.
Rationale: The paper shows that knockdown of Transmembrane-agrin in mature hippocampal neurons reduces synapse density. Depletion of TM-agrin in dendrites or axons alone reduces synapse numbers. Depletion in dendrites is more efficient than depletion in axons.. Experimental description: "Rat hippocampal neuron cultures and transfection" p. 169

Annotated activities:
1. activity of Agrn [PMID 19524020]
   part of: regulation of synapse organization (occurs in glutamatergic synapse (part of hippocampal formation)) [PMID 19524020]

Gene products: Agrn